A KEGG ortholog group

## Pathways
- Photosynthesis (map00195)
- Metabolic pathways (map01100)

## Functional classification
- KEGG Orthology (KO) > Brite Hierarchies > Protein families: metabolism > Photosynthesis proteins
- Photosynthesis proteins > Photosystem and electron transport system > Photosystem II (P680 chlorophyll a) [OT] > Other common subunits

This ortholog is photosystem II PsbY protein.
KEGG ortholog K02723
Symbol: psbY

## Genes in model organisms
- Arabidopsis thaliana (thale cress): PSBY
- Oryza sativa japonica (Japanese rice): 4344539
- Synechocystis sp. PCC 6803: ycf32

## References
- Meetam M et al. The PsbY protein is not essential for oxygenic photosynthesis in the cyanobacterium Synechocystis sp. PCC 6803. Plant Physiol 121:1267-72 (1999) doi:10.1104/pp.121.4.1267
